Regulator: TET2 (tet methylcytosine dioxygenase 2)
Species: Homo sapiens
Database: CollecTRI2
Regulator class: DNA-binding transcription factor
Content: signed links from curated resources and from text mining of abstracts (ExTRI2); counts in brackets are statements of an increase or a decrease

Activated targets (87):
- ABCB1 (ATP binding cassette subfamily B member 1): ExTRI2; PMID 35235761
- AHR (aryl hydrocarbon receptor): ExTRI2; PMID 36056390
- AICDA (activation induced cytidine deaminase): ExTRI2 (2 up, 0 down); PMID 31028100, 31120187
- BARX2 (BARX homeobox 2): ExTRI2 (2 up, 0 down); PMID 33069358
- BCL2L11 (BCL2 like 11): ExTRI2; PMID 22467095
- BCL6 (BCL6 transcription repressor): ExTRI2; PMID 27818202
- BDNF (brain derived neurotrophic factor): ExTRI2 (2 up, 0 down); PMID 30760033, 26231219
- BNIP3 (BCL2 interacting protein 3): ExTRI2; PMID 37005657
- BNIP3L (BCL2 interacting protein 3 like): ExTRI2; PMID 37005657
- BRCA1 (BRCA1 DNA repair associated): ExTRI2; PMID 34215619
- CASP1 (caspase 1): ExTRI2; PMID 33853366
- CASP4 (caspase 4): ExTRI2 (2 up, 0 down); PMID 30385776, 30918283
- CCNA1 (cyclin A1): ExTRI2; PMID 26686387
- CDKN1A (cyclin dependent kinase inhibitor 1A): ExTRI2; PMID 29764867
- CEBPA (CCAAT enhancer binding protein alpha): ExTRI2 (4 up, 0 down); PMID 38026190, 29467326
- CEBPB (CCAAT enhancer binding protein beta): ExTRI2 (4 up, 0 down); PMID 38026190
- CMIP (c-Maf inducing protein): ExTRI2; PMID 36609599
- CTNNB1 (catenin beta 1): ExTRI2; PMID 29331390
- CXCL8 (C-X-C motif chemokine ligand 8): ExTRI2; PMID 33069714, 32046375
- DCTN6 (dynactin subunit 6): ExTRI2; PMID 29764867
- DDX5 (DEAD-box helicase 5): ExTRI2; PMID 32169654
- DPPA3 (developmental pluripotency associated 3): ExTRI2; PMID 21460836
- DUSP10 (dual specificity phosphatase 10): ExTRI2; PMID 37781816
- EPB41L3 (erythrocyte membrane protein band 4.1 like 3): ExTRI2; PMID 25830725
- EPCAM (epithelial cell adhesion molecule): ExTRI2 (3 up, 0 down); PMID 28785073, 25893293
- EPO (erythropoietin): ExTRI2; PMID 32393787
- ERBB4 (erb-b2 receptor tyrosine kinase 4): ExTRI2; PMID 34435526
- ESR1 (estrogen receptor 1): ExTRI2; PMID 33626359, 32934200
- ESR2 (estrogen receptor 2): ExTRI2 (2 up, 0 down); PMID 33022573
- ESRRB (estrogen related receptor beta): ExTRI2; PMID 21460836
- FBLN5 (fibulin 5): ExTRI2; PMID 37371754
- FBP1 (fructose-bisphosphatase 1): ExTRI2; PMID 35176127
- FOXO3 (forkhead box O3): ExTRI2; PMID 22467095
- FOXP3 (forkhead box P3): ExTRI2, IntAct (11 up, 2 down); PMID 23979593, 31900833, 30013992, 37564681, 26903244, 24984151, 30213730, 33078976 and 5 more
- FZD3 (frizzled class receptor 3): ExTRI2; PMID 37300277
- GATA2 (GATA binding protein 2): ExTRI2 (3 up, 3 down); PMID 37794021, 25873173, 31484061, 31076479
- GATA6 (GATA binding protein 6): ExTRI2; PMID 33915173
- GDF11 (growth differentiation factor 11): ExTRI2 (2 up, 0 down); PMID 37801347
- HMGCS1 (3-hydroxy-3-methylglutaryl-CoA synthase 1): ExTRI2; PMID 36348011
- HSPA1B (heat shock protein family A (Hsp70) member 1B): ExTRI2; PMID 33791790
- ID1 (inhibitor of DNA binding 1): ExTRI2; PMID 29464028
- ID4 (inhibitor of DNA binding 4): ExTRI2; PMID 32574963
- IFI44L (interferon induced protein 44 like): ExTRI2; PMID 35592687
- IFITM3 (interferon induced transmembrane protein 3): ExTRI2 (3 up, 0 down); PMID 31431548
- IL18 (interleukin 18): ExTRI2 (3 up, 0 down); PMID 33689862, 33853366, 30756543
- IL7R (interleukin 7 receptor): ExTRI2; PMID 31746348
- IRF4 (interferon regulatory factor 4): ExTRI2; PMID 27869616
- KLF2 (KLF transcription factor 2): ExTRI2; PMID 21460836
- KRT12 (keratin 12): ExTRI2; PMID 36769164
- LCN2 (lipocalin 2): ExTRI2; PMID 31746348
- LIG4 (DNA ligase 4): ExTRI2; PMID 34215619
- LRIG1 (leucine rich repeats and immunoglobulin like domains 1): ExTRI2; PMID 32174258
- LRRC39 (leucine rich repeat containing 39): ExTRI2 (2 up, 0 down); PMID 37019422
- MAP1LC3A (microtubule associated protein 1 light chain 3 alpha): ExTRI2; PMID 25503193
- MIR126 (microRNA 126): ExTRI2; PMID 32818384
- MIR200C (microRNA 200c): ExTRI2; PMID 28218902
- MMP2 (matrix metallopeptidase 2): ExTRI2; PMID 34659556
- MMP9 (matrix metallopeptidase 9): ExTRI2 (6 up, 2 down); PMID 34659556, 27454437, 31746348, 29773648, 29261844
- MPO (myeloperoxidase): ExTRI2; PMID 35123604
- MUC16 (mucin 16, cell surface associated): ExTRI2; PMID 36769164
- MUC4 (mucin 4, cell surface associated): ExTRI2; PMID 36769164
- MYOG (myogenin): ExTRI2; PMID 34035232
- NANOG (Nanog homeobox): ExTRI2 (2 up, 0 down); PMID 23939864, 26549484
- NFATC2 (nuclear factor of activated T cells 2): ExTRI2; PMID 35892263
- NOS2 (nitric oxide synthase 2): ExTRI2; PMID 34503126
- NT5E (5'-nucleotidase ecto): ExTRI2; PMID 36314527
- OGT (O-linked N-acetylglucosamine (GlcNAc) transferase): ExTRI2; PMID 23353889
- PIM1 (Pim-1 proto-oncogene, serine/threonine kinase): ExTRI2; PMID 37300695
- POU5F1 (POU class 5 homeobox 1): ExTRI2; PMID 31903125
- PPARG (peroxisome proliferator activated receptor gamma): ExTRI2 (7 up, 0 down); PMID 28100914, 38026190
- PRDM14 (PR/SET domain 14): ExTRI2; PMID 21460836
- PTPRCAP (protein tyrosine phosphatase receptor type C associated protein): ExTRI2; PMID 34503126
- RARB (retinoic acid receptor beta): ExTRI2; PMID 35248720
- ROBO4 (roundabout guidance receptor 4): ExTRI2 (4 up, 0 down); PMID 29618782, 37430272, 32572734
- RUBCNL (rubicon like autophagy enhancer): ExTRI2; PMID 26686387
- SCNN1A (sodium channel epithelial 1 subunit alpha): ExTRI2; PMID 25695618
- SELL (selectin L): ExTRI2; PMID 31746348
- SERPINB5 (serpin family B member 5): ExTRI2; PMID 26686387
- SH3RF2 (SH3 domain containing ring finger 2): ExTRI2; PMID 37402169
- SRY (sex determining region Y): ExTRI2 (2 up, 0 down); PMID 31530896
- TBX21 (T-box transcription factor 21): ExTRI2; PMID 27869820
- TCL1A (TCL1 family AKT coactivator A): ExTRI2; PMID 21460836
- TFPI2 (tissue factor pathway inhibitor 2): ExTRI2; PMID 26686387
- TXNIP (thioredoxin interacting protein): ExTRI2 (2 up, 0 down); PMID 36527131
- WT1 (WT1 transcription factor): ExTRI2 (2 up, 0 down); PMID 25794157, 36905177
- ZBTB7B (zinc finger and BTB domain containing 7B): ExTRI2; PMID 27869820
- ZFP42 (ZFP42 zinc finger protein): ExTRI2; PMID 21460836

Repressed targets (64):
- ADRB3 (adrenoceptor beta 3): ExTRI2; PMID 31805318
- AQP5 (aquaporin 5): ExTRI2; PMID 35569195
- ARG1 (arginase 1): ExTRI2 (0 up, 4 down); PMID 29227812, 28826859
- ASB2 (ankyrin repeat and SOCS box containing 2): ExTRI2 (0 up, 2 down); PMID 30917865
- ASCL2 (achaete-scute family bHLH transcription factor 2): ExTRI2 (0 up, 3 down); PMID 35660018
- BCL2 (BCL2 apoptosis regulator): ExTRI2 (1 up, 2 down); PMID 35255774
- BECN1 (beclin 1): ExTRI2 (1 up, 1 down); PMID 27821816, 25503193
- CCL2 (C-C motif chemokine ligand 2): ExTRI2; PMID 27821816
- CCL3 (C-C motif chemokine ligand 3): ExTRI2; PMID 30756543
- CD274 (CD274 molecule): ExTRI2 (1 up, 5 down); PMID 31310587, 34064441, 35173532, 37019647
- CD5 (CD5 molecule): ExTRI2; PMID 29581109
- CD86 (CD86 molecule): ExTRI2 (0 up, 3 down); PMID 32572241, 32958930
- CDH1 (cadherin 1): ExTRI2 (2 up, 2 down); PMID 29331390, 28785073
- CSF1R (colony stimulating factor 1 receptor): ExTRI2 (2 up, 2 down); PMID 37539077
- CSF2 (colony stimulating factor 2): ExTRI2; PMID 30756543
- CXCL3 (C-X-C motif chemokine ligand 3): ExTRI2 (1 up, 1 down); PMID 31746348, 35011643
- E2F3 (E2F transcription factor 3): ExTRI2; PMID 32818384
- ECM1 (extracellular matrix protein 1): ExTRI2; PMID 38172938
- ETNK2 (ethanolamine kinase 2): ExTRI2; PMID 30917865
- FASLG (Fas ligand): ExTRI2; PMID 31611558
- FTMT (ferritin mitochondrial): ExTRI2 (0 up, 2 down); PMID 28167288
- GBX2 (gastrulation brain homeobox 2): ExTRI2; PMID 31200836
- GNRH1 (gonadotropin releasing hormone 1): ExTRI2; PMID 34692086
- HAVCR1 (hepatitis A virus cellular receptor 1): ExTRI2; PMID 32616016
- HIF1A (hypoxia inducible factor 1 subunit alpha): ExTRI2; PMID 30139811
- ICAM1 (intercellular adhesion molecule 1): ExTRI2; PMID 27821816
- IL17A (interleukin 17A): ExTRI2 (1 up, 1 down); PMID 36335665, 30388623
- IL1B (interleukin 1 beta): ExTRI2 (2 up, 11 down); PMID 33402183, 33853366, 31160465, 28104796, 28826859, 29471939, 32192357, 35714308 and 2 more
- IL6 (interleukin 6): ExTRI2 (1 up, 16 down); PMID 26287468, 32929842, 29089070, 29883611, 28826859, 35011643, 31431548, 31160465
- ITGB3 (integrin subunit beta 3): ExTRI2 (0 up, 2 down); PMID 29764867, 36743663
- KLF1 (KLF transcription factor 1): ExTRI2; PMID 27428748, 33512458
- LPA (lipoprotein(a)): ExTRI2 (0 up, 2 down); PMID 28192139
- MAPK8 (mitogen-activated protein kinase 8): ExTRI2; PMID 37781816
- MEIS2 (Meis homeobox 2): ExTRI2; PMID 30917865
- MIF (macrophage migration inhibitory factor): ExTRI2 (0 up, 2 down); PMID 35115654
- MYC (MYC proto-oncogene, bHLH transcription factor): ExTRI2; PMID 29467326
- NLRP3 (NLR family pyrin domain containing 3): ExTRI2 (3 up, 1 down); PMID 33853366, 28104796
- NR1I3 (nuclear receptor subfamily 1 group I member 3): ExTRI2; PMID 36755094
- NRG1 (neuregulin 1): ExTRI2; PMID 30917865
- NTN1 (netrin 1): ExTRI2; PMID 30917865
- NUDT10 (nudix hydrolase 10): ExTRI2; PMID 30917865
- OCLN (occludin): ExTRI2; PMID 37430272
- PRDM1 (PR/SET domain 1): ExTRI2; PMID 30274972
- PRKCZ (protein kinase C zeta): ExTRI2; PMID 28218902
- RELA (RELA proto-oncogene, NF-kB subunit): ExTRI2; PMID 33402183
- RUNX2 (RUNX family transcription factor 2): ExTRI2; PMID 31669647
- RUNX3 (RUNX family transcription factor 3): ExTRI2; PMID 29464028
- S100A8 (S100 calcium binding protein A8): ExTRI2; PMID 34657351
- S100A9 (S100 calcium binding protein A9): ExTRI2 (2 up, 1 down); PMID 31746348, 34657351
- SOCS3 (suppressor of cytokine signaling 3): ExTRI2 (0 up, 3 down); PMID 29364877
- SP7 (Sp7 transcription factor): ExTRI2 (1 up, 1 down); PMID 34997955, 28784721, 31669647
- SPRY2 (sprouty RTK signaling antagonist 2): ExTRI2; PMID 29275866
- STAT3 (signal transducer and activator of transcription 3): ExTRI2 (1 up, 1 down); PMID 33029541, 30526882
- TET1 (tet methylcytosine dioxygenase 1): ExTRI2 (1 up, 1 down); PMID 28855337, 26275994
- TET3 (tet methylcytosine dioxygenase 3): ExTRI2; PMID 34768283
- TJP1 (tight junction protein 1): ExTRI2 (3 up, 1 down); PMID 36076297, 37430272
- TNF (tumor necrosis factor): ExTRI2; PMID 29089070
- TOX (thymocyte selection associated high mobility group box): ExTRI2; PMID 37467321
- TOX2 (TOX high mobility group box family member 2): ExTRI2; PMID 37467321
- TSPAN13 (tetraspanin 13): ExTRI2 (0 up, 2 down); PMID 37541212
- TUG1 (taurine up-regulated 1): ExTRI2 (1 up, 1 down); PMID 33853366
- VCAM1 (vascular cell adhesion molecule 1): ExTRI2; PMID 27821816
- VEGFA (vascular endothelial growth factor A): ExTRI2; PMID 28053194
- YAP1 (Yes1 associated transcriptional regulator): ExTRI2; PMID 33288878

Targets with no sign in the literature, given a positive sign by the database's default rules (50):
- AIM2 (absent in melanoma 2): ExTRI2; PMID 31474553, 22395470
- CD34 (CD34 molecule): ExTRI2; PMID 35123604
- CD7 (CD7 molecule): ExTRI2; PMID 35123604
- CDC20 (cell division cycle 20): ExTRI2; PMID 32066746
- CDKN2A (cyclin dependent kinase inhibitor 2A): ExTRI2; PMID 27027260, 33822043
- CDKN2B (cyclin dependent kinase inhibitor 2B): ExTRI2; PMID 27027260
- CDKN2B-AS1 (CDKN2B and CDKN2A antisense cis and trans regulatory RNA 1): ExTRI2; PMID 27027260
- CRP (C-reactive protein): ExTRI2; PMID 32223889
- DKK1 (dickkopf Wnt signaling pathway inhibitor 1): ExTRI2; PMID 31611558
- FANCA (FA complementation group A): ExTRI2; PMID 30357811
- FOXA1 (forkhead box A1): ExTRI2; PMID 32934200
- FOXO1 (forkhead box O1): ExTRI2; PMID 28691928
- GATA1 (GATA binding protein 1): ExTRI2; PMID 33512458
- GATA3 (GATA binding protein 3): ExTRI2; PMID 32934200
- GFAP (glial fibrillary acidic protein): ExTRI2; PMID 32377393
- HMGCS2 (3-hydroxy-3-methylglutaryl-CoA synthase 2): ExTRI2; PMID 36348011
- IFNG (interferon gamma): ExTRI2; PMID 34644568
- IGF2BP1 (insulin like growth factor 2 mRNA binding protein 1): ExTRI2; PMID 24915579
- ITGA2 (integrin subunit alpha 2): ExTRI2; PMID 32368389
- KIR2DL4 (killer cell immunoglobulin like receptor, two Ig domains and long cytoplasmic tail 4): ExTRI2; PMID 32759296
- KRT25 (keratin 25): ExTRI2; PMID 36630508
- KRT28 (keratin 28): ExTRI2; PMID 36630508
- KRT78 (keratin 78): ExTRI2; PMID 36769164
- MAD2L1 (mitotic arrest deficient 2 like 1): ExTRI2; PMID 32066746
- MAL (mal, T cell differentiation protein (MAL blood group)): ExTRI2; PMID 36769164
- MCL1 (MCL1 apoptosis regulator, BCL2 family member): ExTRI2; PMID 30213730
- MIR145 (microRNA 145): ExTRI2; PMID 30456333
- MIR378A (microRNA 378a): ExTRI2; PMID 32267172
- MITF (melanocyte inducing transcription factor): ExTRI2; PMID 29467326
- MTSS1 (MTSS I-BAR domain containing 1): ExTRI2; PMID 32726753
- MYEOV (myeloma overexpressed): ExTRI2; PMID 36769164
- NFE2 (nuclear factor, erythroid 2): ExTRI2; PMID 33512458
- NPM1 (nucleophosmin 1): ExTRI2; PMID 29219176
- P2RX7 (purinergic receptor P2X 7): ExTRI2; PMID 29858571
- PARVB (parvin beta): ExTRI2; PMID 38172938
- PMAIP1 (phorbol-12-myristate-13-acetate-induced protein 1): ExTRI2; PMID 32223889
- PTPRE (protein tyrosine phosphatase receptor type E): ExTRI2; PMID 38172938
- PTPRJ (protein tyrosine phosphatase receptor type J): ExTRI2; PMID 32201537
- RBM25 (RNA binding motif protein 25): ExTRI2; PMID 36947858
- RORA (RAR related orphan receptor A): ExTRI2; PMID 37620362
- S100A2 (S100 calcium binding protein A2): ExTRI2; PMID 35107180
- SOD2 (superoxide dismutase 2): ExTRI2; PMID 36732760
- SP140 (SP140 nuclear body protein): ExTRI2; PMID 22395470
- SPARC (secreted protein acidic and cysteine rich): ExTRI2; PMID 37620362
- TERT (telomerase reverse transcriptase): ExTRI2; PMID 34698454
- TFAM (transcription factor A, mitochondrial): ExTRI2; PMID 35931086
- UNC5B (unc-5 netrin receptor B): ExTRI2; PMID 37091805
- UQCRC1 (ubiquinol-cytochrome c reductase core protein 1): ExTRI2; PMID 32101022
- XIST (X inactive specific transcript): ExTRI2; PMID 38148658
- YY1 (YY1 transcription factor): ExTRI2; PMID 32572734
